Manf (MGI:MGI:1922090)
GO-CAM causal activity model. Organism: Mus musculus.

Annotated activities:
- Manf acts causally upstream of or within vasoconstriction of artery involved in ischemic response to lowering of systemic arterial blood pressure [direct assay: PMID 18718866]